Candidate Homo sapiens genes, from OCR of the figure and alias matching: IFNG, STAT1, STAT3

Caption: (A) TNFα activates JAK/STAT and p38 signaling pathways, which mediate increased expression of STAT1/3 phosphorylation. Activation of the JAK pathway leads to persistent phosphorylation of STAT1/3 signaling, which together with ROS, interferon genes, and other SASP components, drives a positive auto-regulatory loop, leading to sustained inflammation and stable senescence. (B) Inhibition of STAT1/3 with the JAK inhibitor AG490 decreased ROS and IL-6 production and decreased expression of interferon response genes. On the other hand, blockade of STAT1/3 expression decreased S phase entry of cells and increased p21 expression, leading to senescence.
Paper: TNFα-senescence initiates a STAT-dependent positive feedback loop, leading to a sustained interferon signature, DNA damage, and cytokine secretion. Renuka Kandhaya-Pillai, et al. Aging (Albany NY). 2017 Nov;9(11):2411-2435. PMC5723694, F7
Pathway figure: TNFAlpha-senescence initiates a STAT-dependent positive feedback loop, leading to a sustained interferon signature, DNA damage, and cytokine secretion
